A compound

Properties:
  Formula: C24H32O7
  Exact mass: 432.2148
  Mol weight: 432.51

Classification:
  Phytochemical compounds > Phenylpropanoids > Lignans > Lignans

This compound is Grandisin.
KEGG compound C10622

Cross-references:
  CAS: 53250-50-3
  PubChem: 12805
  KNApSAcK: C00002607
  NIKKAJI: J792.043A
